MNXR180350: TR_met357_c_v

Reaction: 2-Acyl-1-(1-alkenyl)-sn-glycero-3-phosphate [side 1] = 2-Acyl-1-(1-alkenyl)-sn-glycero-3-phosphate [side 2]
Mass and charge balanced. Transport between compartments.
Compounds:
- 2-Acyl-1-(1-alkenyl)-sn-glycero-3-phosphate (MNXM728924; keggC:C15647), C6H9O7P*2, charge 0, SMILES [*]/C=C\OCC(COP(=O)(O)O)OC([*])=O

The same reaction in each source database:
- ModelSEED rxn33634 (TR_met357_c_v): 2-Acyl-1-(1-alkenyl)-sn-glycero-3-phosphate [inside] = 2-Acyl-1-(1-alkenyl)-sn-glycero-3-phosphate [outside]
